AVP
Organism: Homo sapiens

Complexes listed under this subunit:
- AVP [Guide2Pharma; PMID 11012895, 9334232, 9864265, 7475979, 7774575, 8106369, 15084136, 9459574, 11337500, 10866830, 9884074, 8955347, 10519430, 16158071, 10780976, 9322919, 9264324, 12446593]